Data on one enzyme class from the literature (BRENDA) (part 2 of 2)

pH stability:
- 6.8 (3 h, no significant loss of activity at 20°C and at 30°C); Mus musculus [Regnard 1998]
- 8.7 (1 h, 50% loss of activity at 20°C and 75% at 30°C. At 30°C, the loss is reduced to 40% in the presence of 0.1 mg/ml microtubules); Mus musculus [Regnard 1998]

Thermal stability:
- 20 °C (pH 8.7, 1 h, 50% loss of activity. Not significant loss of activity within 3 h of incubation at pH 6.8); Mus musculus [Regnard 1998]
- 30 °C (pH 8.7, 1 h, 75% loss of activity. No significant loss of activity within 3 h of incubation at pH 6.8); Mus musculus [Regnard 1998]

Stability:
- at 30°C, the loss of activity is reduced to 40% in the presence of 0.1 mg/ml microtubules, while neither bovine serum albumin nor the other substrates, ATP or glutamate, have any protecting effect; Mus musculus [Regnard 1998]
- C11ORF49/CSTPP1 regulates the assembly and stability of the enzyme complex and thereby modulates polyglutamylation of microtubule, which antagonizes MAP4 binding; Homo sapiens [Wang 2022]

Storage:
- -80°C, 10% glycerol, stable for several months; Mus musculus [Regnard 1998]
- -80°C, in the presence of 10% (v/v) glycerol, several months, no loss of activity; Mus musculus [Regnard 1998]
- 20°C, in 10 mM Tris (pH 8.7), 1 mM EGTA, 1 mM MgCl2, 1 mM dithiothreitol, and 0.01% TX-100 at pH 8.7, 1 h, 50% loss of activity; Mus musculus [Regnard 1998]
- 30°C, in 10 mM Tris (pH 8.7), 1 mM EGTA, 1 mM MgCl2, 1 mM dithiothreitol, and 0.01% TX-100 at pH 8.7, 1 h, 75% loss of activity; Mus musculus [Regnard 1998]

Crystal structure:
- wild type and mutant enzyme C179A/Q180R/H362I, in complex with ATP and inhibitors, hanging dop vapor diffusion method, using 0.2 M ammonium sulfate and 10-15% (w/v) PEG 3350; Mus musculus [Mahalingan 2020]

Cloning:
- expressed in Escherichia coli Arctic Express (DE3) cells; Mus musculus [Mahalingan 2020]
- expressed in Escherichia coli BL21(DE3) cells; Mus musculus [Regnard 2003]
- expressed in HeLa cells; Mus musculus [van Dijk 2007]
- expressed in HeLa cells or U2OS cells; Mus musculus [Lacroix 2010]
- expression of GFP-tagged Ttll1p mainly in the basal bodies and of GFP-tagged Ttll9p mainly in the cilia of CU428 and B2086 cells; Tetrahymena thermophila [Wloga 2008a]

Purification:
- ATP-affinity chromatography, glycerol-gradient centrifugation and Mono Q ion-exchange chromatography; Crithidia fasciculata [Westermann 1999b]
- GST affinity chromatography, heparin column chromatography, and Superdex 75 gel filtration; Mus musculus [Mahalingan 2020]
- partial; Tetrahymena thermophila [Wloga 2008b]
- partial purification of recombinant GFP-tagged Ttll1p and GFP-tagged Ttll9p; Tetrahymena thermophila [Wloga 2008a]
- partially purified by phosphocellulose column chromatography; Mus musculus [Regnard 1999]
- phosphocellulose column chromatography, MgCl2 and sodium citrate precipitation, sucrose gradient sedimentation, and TSK G3000 gel filtration; Mus musculus [Regnard 1998]

Enzyme: EC 6.3.2.61: tubulin-glutamate ligase.
Names used:
- tubulin glutamylases belong to the family of TTL domain-carrying proteins named TTLL proteins; Tetrahymena thermophila [Wloga 2008a]
- alpha-TPG; Mus musculus [Regnard 1999]
- alpha-tubulin glutamylase; Drosophila melanogaster [Devambez 2017]
- alpha-tubulin-preferring glutamyl ligase; Tetrahymena thermophila [Wloga 2008a]
- CG31108; Drosophila melanogaster [Devambez 2017]
- neuronal tubulin polyglutamylase; Mus musculus [Janke 2005]
- PGS1 (subunit); Mus musculus [Regnard 2003]
- TPG; Mus musculus [Regnard 2003]
- TPGC; Homo sapiens [Wang 2022]
- TTL domain protein; Tetrahymena thermophila [Wloga 2008a]
- TTL1 (catalytic subunit); Homo sapiens [Wang 2022]
- TTLL1; Mus musculus [Bodakuntla 2021, Ikegami 2010]
- TTLL1 (catalytic subunit of neural tubulin polyglutamylase); Mus musculus [Janke 2005]
- TTLL1 (isoform); Mus musculus [van Dijk 2007, Lacroix 2010]
- TTLL11 (isoform); Mus musculus [van Dijk 2007]
- TTLL13 (isoform); Mus musculus [van Dijk 2007]
- Ttll1p; Tetrahymena thermophila [Wloga 2008a, Wloga 2008b]
- TTLL4 (main polyglutamylase enzyme present in HeLa cells); Homo sapiens [Van Dijk 2008]
- TTLL5; Homo sapiens, Drosophila melanogaster [Van Dijk 2008, Devambez 2017]
- TTLL5 (isoform); Mus musculus [van Dijk 2007]
- ttll6; Danio rerio, Mus musculus [Pathak 2011, Mahalingan 2020]
- ttll6 (isoform); Mus musculus [van Dijk 2007, Lacroix 2010]
- TTLL9; Chlamydomonas reinhardtii [Kubo 2014]
- Ttll9p; Tetrahymena thermophila [Wloga 2008a, Wloga 2008b]
- tubulin glutamylase; Tetrahymena thermophila [Wloga 2008a]
- tubulin polyglutamylase; Mus musculus, Crithidia fasciculata, Chlamydomonas reinhardtii [Regnard 1998, van Dijk 2007, Westermann 1999a, Westermann 1999b, Regnard 1999, Regnard 2003, Kubo 2014]
- tubulin polyglutamylase complex (comprised of a catalytic subunit, tubulin tyrosine ligase-like 1, and four additional subunits, tubulin polyglutamylase complex subunits 1 and 2, leucine rich repeat containing 49 and nicolin 1); Homo sapiens [Wang 2022]
- tubulin tyrosine ligase domain protein; Tetrahymena thermophila [Wloga 2008a]
- tubulin tyrosine ligase like; Mus musculus [Lacroix 2010]
- tubulin tyrosine ligase-like; Mus musculus [Mahalingan 2020]
- tubulin tyrosine ligase-like 1 (catalytic subunit); Homo sapiens [Wang 2022]
- tubulin tyrosine ligase-like protein 1; Mus musculus [Ikegami 2010, Janke 2005]
- tubulin-tyrosine ligase-like protein; Homo sapiens [Van Dijk 2008]

References:
[Wloga 2008a] Wloga, D.; Rogowski, K.; Sharma, N.; Van Dijk, J.; Janke, C.; Edde, B.; Bre, M.H.; Levilliers, N.; Redeker, V.; Duan, J.; Gorovsky, M.A.; Jerka-Dziadosz, M.; Gaertig, J. Glutamylation on alpha-tubulin is not essential but affects the assembly and functions of a subset of microtubules in Tetrahymena thermophila (2008), Eukaryot. Cell, 7, 1362-1372.
[Regnard 1998] Regnard, C.; Audebert, S.; Desbruyeres, E.; Denoulet, P.; Edde, B. Tubulin polyglutamylase partial purification and enzymatic properties (1998), Biochemistry, 37, 8395-8404 .
[Wloga 2008b] Wloga, D.; Rogowski, K.; Sharma, N.; van Dijk, J.; Janke, C.; Edde, B.; Bre, M.-H.; Levilliers, N.; Redeker, V.; Duan, J.; Gorovsky, M.A.; Jerka-Dziadosz, M.; Gaertig, J. Glutamylation on alpha-tubulin is not essential but affects the assembly and functions of a subset of microtubules in Tetrahymena thermophila (2008), Eukaryot. Cell, 7, 1362-1372 .
[Pathak 2011] Pathak, N.; Austin, C.A.; Drummond, I.A. Tubulin tyrosine ligase-like genes ttll3 and ttll6 maintain zebrafish cilia structure and motility (2011), J. Biol. Chem., 286, 11685-11695 .
[van Dijk 2007] van Dijk, J.; Rogowski, K.; Miro, J.; Lacroix, B.; Edde, B.; Janke, C. A targeted multienzyme mechanism for selective microtubule polyglutamylation (2007), Mol. Cells, 26, 437-448.
[Wang 2022] Wang, L.; Paudyal, S.; Kang, Y.; Owa, M.; Liang, F.; Spektor, A.; Knaut, H.; Sanchez, I.; Dynlacht, B. Regulators of tubulin polyglutamylation control nuclear shape and cilium disassembly by balancing microtubule and actin assembly (2022), Cell Res., 32, 190-209.
[Bodakuntla 2021] Bodakuntla, S.; Yuan, X.; Genova, M.; Gadadhar, S.; Leboucher, S.; Birling, M.C.; Klein, D.; Martini, R.; Janke, C.; Magiera, M.M. Distinct roles of alpha- and beta-tubulin polyglutamylation in controlling axonal transport and in neurodegeneration (2021), EMBO J., 40, e108498 .
[Westermann 1999a] Westermann, S.; Plessmann, U.; Weber, K. Synthetic peptides identify the minimal substrate requirements of tubulin polyglutamylase in side chain elongation (1999), FEBS Lett., 459, 90-94 .
[Van Dijk 2008] Van Dijk, J.; Miro, J.; Strub, J.; Lacroix, B.; Van Dorsselaer, A.; Edde, B.; Janke, C. Polyglutamylation is a post-translational modification with a broad range of substrates (2008), J. Biol. Chem., 283, 3915-3922 .
[Lacroix 2010] Lacroix, B.; Van Dijk, J.; Gold, N.; Guizetti, J.; Aldrian-Herrada, G.; Rogowski, K.; Gerlich, D.; Janke, C. Tubulin polyglutamylation stimulates spastin-mediated microtubule severing (2010), J. Cell Biol., 189, 945-954.
[Westermann 1999b] Westermann, S.; Schneider, A.; Horn, E.K.; Weber, K. Isolation of tubulin polyglutamylase from Crithidia; binding to microtubules and tubulin, and glutamylation of mammalian brain alpha- and beta-tubulins (1999), J. Cell Sci., 112, 2185-2193 .
[Regnard 1999] Regnard, C.; Desbruyeres, E.; Denoulet, P.; Edde, B. Tubulin polyglutamylase isozymic variants and regulation during the cell cycle in HeLa cells (1999), J. Cell Sci., 112, 4281-4289 .
[Regnard 2003] Regnard, C.; Fesquet, D.; Janke, C.; Boucher, D.; Desbruyeres, E.; Koulakoff, A.; Insina, C.; Travo, P.; Edde, B. Characterisation of PGs1, a subunit of a protein complex co-purifying with tubulin polyglutamylase (2003), J. Cell Sci., 116, 4181-4190 .
[Kubo 2014] Kubo, T.; Yanagisawa, H.A.; Liu, Z.; Shibuya, R.; Hirono, M.; Kamiya, R. A conserved flagella-associated protein in Chlamydomonas, FAP234, is essential for axonemal localization of tubulin polyglutamylase TTLL9 (2014), Mol. Biol. Cell, 25, 107-117 .
[Ikegami 2010] Ikegami, K.; Sato, S.; Nakamura, K.; Ostrowski, L.; Setou, M. Tubulin polyglutamylation is essential for airway ciliary function through the regulation of beating asymmetry (2010), Proc. Natl. Acad. Sci. USA, 107, 10490-10495 .
[Devambez 2017] Devambez, I.; van Dijk, J.; Benlefki, S.; Layalle, S.; Grau, Y.; Rogowski, K.; Parmentier, M.L.; Soustelle, L. Identification of DmTTLL5 as a major tubulin glutamylase in the Drosophila nervous system (2017), Sci. Rep., 7, 16254 .
[Janke 2005] Janke, C.; Rogowski, K.; Wloga, D.; Regnard, C.; Kajava, A.V.; Strub, J.M.; Temurak, N.; van Dijk, J.; Boucher, D.; van Dorsselaer, A.; Suryavanshi, S.; Gaertig, J.; Edde, B. Tubulin polyglutamylase enzymes are members of the TTL domain protein family (2005), Science, 308, 1758-1762 .
[Mahalingan 2020] Mahalingan, K.K.; Keith Keenan, E.; Strickland, M.; Li, Y.; Liu, Y.; Ball, H.L.; Tanner, M.E.; Tjandra, N.; Roll-Mecak, A. Structural basis for polyglutamate chain initiation and elongation by TTLL family enzymes (2020), Nat. Struct. Mol. Biol., 27, 802-813.